A drug

## Properties
  Formula: C40H71NO14. C5H9NO3S
  Exact mass: 952.5178
  Mol weight: 953.19

## Efficacy
  Antibacterial, Protein biosynthesis inhibitor

## Targets
  50S ribosomal subunit

## Pathways of the targets
  Ribosome (ko03010)

## Metabolism
  Enzyme: CYP3A

## Interactions
  CYP inhibition: CYP3A
  Transporter inhibition: ABCB1

## Class
  Antibacterial
  DG01551  Macrolide antibiotic
  DG01874  14-membered ring macrolide antibiotic
  Metabolizing enzyme substrate
  DG01633  CYP3A/CYP3A4 substrate
  Metabolizing enzyme inhibitor
  DG02852  CYP3A/CYP3A4 inhibitor
  Transporter inhibitor
  DG01622  ABCB1 inhibitor

This drug is Erythromycin stinoprate (INN).
KEGG drug D07910
Also called: Erysec (TN)

## Classification
  Anatomical Therapeutic Chemical (ATC) classification > D DERMATOLOGICALS > D10 ANTI-ACNE PREPARATIONS > D10A ANTI-ACNE PREPARATIONS FOR TOPICAL USE > D10AF Antiinfectives for treatment of acne > D10AF02 Erythromycin
  Anatomical Therapeutic Chemical (ATC) classification > J ANTIINFECTIVES FOR SYSTEMIC USE > J01 ANTIBACTERIALS FOR SYSTEMIC USE > J01F MACROLIDES, LINCOSAMIDES AND STREPTOGRAMINS > J01FA Macrolides > J01FA01 Erythromycin
  Anatomical Therapeutic Chemical (ATC) classification > S SENSORY ORGANS > S01 OPHTHALMOLOGICALS > S01A ANTIINFECTIVES > S01AA Antibiotics > S01AA17 Erythromycin
  Drug groups > Antibacterial > DG01551  Macrolide antibiotic > DG01874  14-membered ring macrolide antibiotic > DG00436  Erythromycin
  Drug groups > Metabolizing enzyme substrate > DG01633  CYP3A/CYP3A4 substrate > DG00436  Erythromycin
  Drug groups > Metabolizing enzyme inhibitor > DG02852  CYP3A/CYP3A4 inhibitor > DG00436  Erythromycin
  Drug groups > Transporter inhibitor > DG01622  ABCB1 inhibitor > DG00436  Erythromycin
  Antimicrobials > Antibacterials > Protein biosynthesis inhibitor > Macrolide
  Drug metabolizing enzymes and transporters [br08309.html] > Drug metabolizing enzymes
  Drug metabolizing enzymes and transporters [br08309.html] > Drug transporters

## Comment
  Active form of prodrug: Erythromycin
  ATC code: D10AF02 J01FA01 S01AA17
  Chemical structure group: DG00436
  Product (DG00436): D00140<JP/US> D01361<JP/US> D02009<JP/US> D02184<JP>

## Cross-references
  CAS: 84252-03-9
  PubChem: 96024606
  LigandBox: D07910
